Organism: Rhizorhabdus wittichii (strain DSM 6014 / CCUG 31198 / JCM 15750 / NBRC 105917 / EY 4224 / RW1) (Sphingomonas wittichii)

Member: Beta-ketoacyl-[acyl-carrier-protein] synthase III, gene fabH (Swit_3556), UniProt A5VC86, EC 2.3.1.180
  malonyl-[ACP] + acetyl-CoA + H(+) = 3-oxobutanoyl-[ACP] + CO2 + CoA [RHEA:12080]
  Location: Cytoplasm
  Evidence for the pathway: by sequence model

Pathway: fatty acid biosynthesis (lipid metabolism) in Rhizorhabdus wittichii (strain DSM 6014 / CCUG 31198 / JCM 15750 / NBRC 105917 / EY 4224 / RW1) (Sphingomonas wittichii).
